N-acetylneuraminate degradation in Escherichia coli (strain UTI89 / UPEC)

Class: Amino-sugar metabolism

Sub-pathway: D-fructose 6-phosphate from N-acetylneuraminate
Step 1 of 5: N-acetylneuraminate lyase, gene nanA (UTI89_C3655), UniProt Q1R6B5, EC 4.1.3.3
  aceneuramate = aldehydo-N-acetyl-D-mannosamine + pyruvate [RHEA:23296]
  Location: Cytoplasm
  Evidence for the pathway: by sequence model
Step 5 of 5: Glucosamine-6-phosphate deaminase, gene nagB (UTI89_C0672), UniProt Q1REP9, EC 3.5.99.6
  alpha-D-glucosamine 6-phosphate + H2O = beta-D-fructose 6-phosphate + NH4(+) [RHEA:12172]
  Regulation: Allosterically activated by N-acetylglucosamine 6-phosphate (GlcNAc6P).
  Evidence for the pathway: by sequence model
